S1PR5 (sphingosine-1-phosphate receptor 5)
Signalling relations curated in SPIKE. Organism: Homo sapiens.

Member of: Rhodopsin-alpha (family)
Interacts with: GNAO1 (IP) [PMID 16189514]; GNAI1 (IP) [PMID 16189514]